Subunit: SPNS2
Organism: Homo sapiens

Complexes listed under this subunit:
1. SPNS2 x2 [PDB; PDB:8rl7]